Equol
Homo sapiens, Comparative Toxicogenomics Database, MeSH D060754

Equol results in decreased expression of mRNA:
- CCNA2, CCNB2, CDC25B, CDC25C, CHEK1, DBF4, DUSP4, IGF1R, KLK3, MCM4, NKX3-1, PRIM2, STK39, THBS1 (PMID 16865672)

Equol results in increased expression of mRNA:
- ME1, UGT2B15, UGT2B17 (PMID 16865672)
- BMP2, RUNX2 (PMID 39743035)
- ALPG (PMID 15993745)
- TFF1 (PMID 16965913)

Equol results in increased activity of protein:
- CASP3, DFFA (PMID 18973749)
- ESR1, ESR2 (PMID 16118406)

Equol results in increased phosphorylation of protein:
- AKT1, MAPK1, MAPK3 (PMID 16840783)

Equol results in increased cleavage of protein:
- CASP6, CASP7, CASP9 (PMID 18973749)

Equol binds to protein:
- ESR1 (PMID 15993745)
- ESR2 (PMID 12224631)
- SHBG (PMID 25349334)

Equol results in increased expression of protein:
- BMP2, RUNX2 (PMID 39743035)

Equol affects the localization of protein:
- CYCS (PMID 18973749)

Interactions in context:
- Equol inhibits the reaction [Hydrogen Peroxide results in decreased expression of BMP2 mRNA] (PMID 39743035)
- Equol inhibits the reaction [Hydrogen Peroxide results in decreased expression of BMP2 protein] (PMID 39743035)
- Equol inhibits the reaction [NOS3 protein binds to CAV1 protein] (PMID 16840783)
- Equol inhibits the reaction [Hydrogen Peroxide results in increased expression of CHUK mRNA] (PMID 39743035)
- Equol inhibits the reaction [Hydrogen Peroxide results in increased expression of CHUK protein] (PMID 39743035)
- Equol inhibits the reaction [Hydrogen Peroxide results in increased expression of CXCL1 mRNA] (PMID 39743035)
- Equol inhibits the reaction [Hydrogen Peroxide results in increased expression of CXCL1 protein] (PMID 39743035)
- [RTKI cpd results in decreased activity of EGFR protein] inhibits the reaction [Equol results in increased chemical synthesis of Oxygen] (PMID 21300668)
- [RTKI cpd results in decreased activity of EGFR protein] inhibits the reaction [Equol results in increased phosphorylation of and results in increased activity of NOS3 protein] (PMID 21300668)
- [RTKI cpd results in decreased activity of EGFR protein] inhibits the reaction [Equol results in increased phosphorylation of MAPK1 protein] (PMID 21300668)
- [RTKI cpd results in decreased activity of EGFR protein] inhibits the reaction [Equol results in increased phosphorylation of MAPK3 protein] (PMID 21300668)
- [afimoxifene binds to and results in decreased activity of ESR1 protein] which results in decreased susceptibility to Equol (PMID 19427779)
- Equol binds to and results in increased activity of ESR1 protein (PMID 15876408, 20362049, 20435135)
- Estradiol affects the reaction [Equol affects the activity of ESR1 protein] (PMID 16965913)
- [Fulvestrant binds to and results in decreased activity of ESR1 protein] which results in decreased susceptibility to Equol (PMID 19427779)
- Equol binds to and results in increased activity of ESR2 protein (PMID 15084758)
- Equol inhibits the reaction [KAT5 protein results in decreased activity of ESR2 protein] (PMID 23857583)
- Equol inhibits the reaction [KAT5 protein results in increased activity of ESR2 protein] (PMID 23857583)
- Estradiol affects the reaction [Equol affects the activity of ESR2 protein] (PMID 16965913)
- Equol inhibits the reaction [Hydrogen Peroxide results in increased expression of IL1B mRNA] (PMID 39743035)
- Equol inhibits the reaction [Hydrogen Peroxide results in increased expression of IL1B protein] (PMID 39743035)
- AG 1879 inhibits the reaction [Equol results in increased phosphorylation of MAPK1 protein] (PMID 16840783)
- [AG 1879 results in decreased activity of SRC protein] inhibits the reaction [Equol results in increased phosphorylation of MAPK1 protein] (PMID 21300668)
- Equol results in increased activity of and results in increased phosphorylation of MAPK1 protein (PMID 19427779)
- Pertussis Toxin inhibits the reaction [Equol results in increased phosphorylation of MAPK1 protein] (PMID 21300668)
- U 0126 inhibits the reaction [Equol results in increased activity of and results in increased phosphorylation of MAPK1 protein] (PMID 19427779)
- [U 0126 results in decreased phosphorylation of [MAPK1 protein co-treated with MAPK3 protein]] which results in decreased susceptibility to Equol (PMID 19427779)
- AG 1879 inhibits the reaction [Equol results in increased phosphorylation of MAPK3 protein] (PMID 16840783)
- [AG 1879 results in decreased activity of SRC protein] inhibits the reaction [Equol results in increased phosphorylation of MAPK3 protein] (PMID 21300668)
- Equol results in increased activity of and results in increased phosphorylation of MAPK3 protein (PMID 19427779)
- Pertussis Toxin inhibits the reaction [Equol results in increased phosphorylation of MAPK3 protein] (PMID 21300668)
- U 0126 inhibits the reaction [Equol results in increased activity of and results in increased phosphorylation of MAPK3 protein] (PMID 19427779)
- Equol inhibits the reaction [Hydrogen Peroxide results in increased phosphorylation of NFKBIA protein] (PMID 39743035)
- [AG 1879 results in decreased activity of SRC protein] inhibits the reaction [Equol results in increased activity of and results in increased phosphorylation of NOS3 protein] (PMID 21300668)
- Equol results in increased activity of and results in increased phosphorylation of NOS3 protein (PMID 21300668)
- [Equol results in increased chemical synthesis of Superoxides] which results in increased activity of and results in increased phosphorylation of NOS3 protein (PMID 21300668)
- Equol results in increased phosphorylation of and results in increased activity of NOS3 protein (PMID 16840783)
- Manganese inhibits the reaction [Equol results in increased activity of and results in increased phosphorylation of NOS3 protein] (PMID 21300668)
- Pertussis Toxin inhibits the reaction [Equol results in increased activity of and results in increased phosphorylation of NOS3 protein] (PMID 21300668)
- Rotenone inhibits the reaction [Equol results in increased phosphorylation of and results in increased activity of NOS3 protein] (PMID 21300668)
- tetrakis(N-methyl-4-pyridiniumyl)porphine manganese(III) complex inhibits the reaction [[Equol results in increased chemical synthesis of Superoxides] which results in increased phosphorylation of NOS3 protein] (PMID 21300668)
- Equol inhibits the reaction [Tetradecanoylphorbol Acetate results in increased expression of PTGS2 mRNA] (PMID 16870006)
- Equol inhibits the reaction [Tetradecanoylphorbol Acetate results in increased expression of PTGS2 protein] (PMID 16870006)
- Equol inhibits the reaction [Hydrogen Peroxide results in increased expression of RELA mRNA] (PMID 39743035)
- Equol inhibits the reaction [Hydrogen Peroxide results in increased expression of RELA protein] (PMID 39743035)
- Equol inhibits the reaction [Hydrogen Peroxide results in decreased expression of RUNX2 mRNA] (PMID 39743035)
- Equol inhibits the reaction [Hydrogen Peroxide results in decreased expression of RUNX2 protein] (PMID 39743035)
- UGT1A1 protein results in increased glucuronidation of Equol (PMID 14557274)
- UGT1A10 protein results in increased glucuronidation of Equol (PMID 14557274)
- UGT1A7 protein results in increased glucuronidation of Equol (PMID 14557274)
- UGT1A8 protein results in increased glucuronidation of Equol (PMID 14557274)
- UGT1A9 protein results in increased glucuronidation of Equol (PMID 14557274)

Effects on cell and tissue processes:
- Equol inhibits the reaction [[bisphenol A affects actin cytoskeleton organization] which results in decreased filamentous actin], in Osteoblasts, Cell Line (PMID 32963737)
- Equol promotes the reaction [zearalenol results in increased alkaline phosphatase activity], in Endometrium, Cell Line, Tumor (PMID 35986755)
- Equol promotes the reaction [Zearalenone results in increased alkaline phosphatase activity], in Endometrium, Cell Line, Tumor (PMID 35986755)
- Equol promotes the reaction [Zeranol results in increased alkaline phosphatase activity], in Endometrium, Cell Line, Tumor (PMID 35986755)
- Equol results in increased alkaline phosphatase activity, in Endometrium, Cell Line, Tumor (PMID 35986755)
- zearalenol affects the reaction [Equol results in increased alkaline phosphatase activity], in Endometrium, Cell Line, Tumor (PMID 35986755)
- zearalenol promotes the reaction [Equol results in increased alkaline phosphatase activity], in Endometrium, Cell Line, Tumor (PMID 35986755)
- Zearalenone promotes the reaction [Equol results in increased alkaline phosphatase activity], in Endometrium, Cell Line, Tumor (PMID 35986755)
- Zeranol promotes the reaction [Equol results in increased alkaline phosphatase activity], in Endometrium, Cell Line, Tumor (PMID 35986755)
- Equol results in increased cell population proliferation, in Periodontal Ligament, Stem Cells, Cells, Cultured (PMID 39743035)
- Equol affects cellular metabolic process, in Endometrium, Cell Line, Tumor (PMID 35986755)
- Equol affects the reaction [zearalenol affects cellular metabolic process], in Endometrium, Cell Line, Tumor (PMID 35986755)
- Equol affects the reaction [Zearalenone affects cellular metabolic process], in Endometrium, Cell Line, Tumor (PMID 35986755)
- Equol affects the reaction [Zeranol affects cellular metabolic process], in Endometrium, Cell Line, Tumor (PMID 35986755)
- zearalenol affects the reaction [Equol affects cellular metabolic process], in Endometrium, Cell Line, Tumor (PMID 35986755)
- Zearalenone affects the reaction [Equol affects cellular metabolic process], in Endometrium, Cell Line, Tumor (PMID 35986755)
- Zeranol affects the reaction [Equol affects cellular metabolic process], in Endometrium, Cell Line, Tumor (PMID 35986755)
- Equol affects glutathione metabolic process, in Periodontal Ligament, Stem Cells, Cells, Cultured (PMID 39743035)
- [Equol affects glutathione metabolic process] which results in increased abundance of Glutathione, in Periodontal Ligament, Stem Cells, Cells, Cultured (PMID 39743035)
- Equol inhibits the reaction [[Hydrogen Peroxide affects glutathione metabolic process] which results in decreased abundance of Glutathione], in Periodontal Ligament, Stem Cells, Cells, Cultured (PMID 39743035)
- Equol inhibits the reaction [APP protein alternative form promotes the reaction [Carbachol results in increased monoatomic ion transport]], in Cell Line, Tumor (PMID 18651719)
- Equol inhibits the reaction [Hydrogen Peroxide results in decreased ossification], in Periodontal Ligament, Stem Cells, Cells, Cultured (PMID 39743035)
- Equol inhibits the reaction [[Hydrogen Peroxide results in increased reactive oxygen species metabolic process] which results in increased abundance of Reactive Oxygen Species], in Periodontal Ligament, Stem Cells, Cells, Cultured (PMID 39743035)
